Equation: resorcinol + S-adenosyl-L-methionine = 3-methoxyphenol + S-adenosyl-L-homocysteine + H(+)
Left side:
- resorcinol: CHEBI:27810; formula C6H6O2, charge 0; SMILES Oc1cccc(O)c1
- S-adenosyl-L-methionine [S-adenosyl-L-methionine zwitterion]: CHEBI:59789; formula C15H23N6O5S, charge 1; SMILES C[S+](CC[C@H]([NH3+])C(=O)[O-])C[C@H]1O[C@@H](n2cnc3c(N)ncnc32)[C@H](O)[C@@H]1O
Right side:
- 3-methoxyphenol: CHEBI:52678; formula C7H8O2, charge 0; SMILES COc1cccc(O)c1
- S-adenosyl-L-homocysteine [S-adenosyl-L-homocysteine zwitterion]: CHEBI:57856; formula C14H20N6O5S, charge 0; SMILES Nc1ncnc2c1ncn2[C@@H]1O[C@H](CSCC[C@H]([NH3+])C(=O)[O-])[C@@H](O)[C@H]1O
- H(+) [hydron]: CHEBI:15378; formula H, charge 1; SMILES [H+]
Reaction SMILES (left to right): OC1=CC=CC(O)=C1.C[S+](CC[C@H]([NH3+])C(=O)[O-])C[C@H]1O[C@@H](N2C=NC3=C2N=CN=C3N)[C@H](O)[C@@H]1O>>COC1=CC=CC(O)=C1.NC1=NC=NC2=C1N=CN2[C@@H]1O[C@H](CSCC[C@H]([NH3+])C(=O)[O-])[C@@H](O)[C@H]1O.[H+]
Status: approved, chemically balanced.

Enzymes curated in Swiss-Prot (1 proteins, 1 organisms):
- Dictyostelium discoideum (Social amoeba): omt12 (Q54B59)

Literature: PMID:18252726, PMID:15122041

Enzyme classification: EC 2.1.1.n1, resorcinol O-methyltransferase
Cross-references: MetaCyc RXN-14163
Rhea entry RHEA:26321.
